MNXR110160: R06340

Reaction: gibberellin A53 (MNXM734814) = gibberellin A53 aldehyde (MNXM7377)
Not balanced or not checked.
Compounds:
- gibberellin A53 (MNXM734814; chebi:143954), C20H26O5, charge -2, SMILES C=C1C[C@]23C[C@@]1(O)CC[C@H]2[C@]1(C)CCC[C@@](C)(C(=O)[O-])[C@H]1[C@@H]3C(=O)[O-]
- gibberellin A53 aldehyde (MNXM7377; chebi:29601), C20H28O4, charge 0, SMILES C=C1C[C@]23C[C@@]1(O)CC[C@H]2[C@]1(C)CCC[C@@](C)(C(=O)O)[C@H]1[C@@H]3C=O

The same reaction in each source database:
- KEGG R06340: Gibberellin A53 aldehyde <=> Gibberellin A53
- ModelSEED rxn04213 (R06340): Gibberellin A53 aldehyde = Gibberellin A53
